A biochemical reaction

[Equation]
Theophylline + NADPH + H+ + Oxygen <=> 3-Methylxanthine + NADP+ + Formaldehyde + H2O

[Compounds]
H2O (C00001, H2O)
NADPH (C00005, C21H30N7O17P3)
NADP+ (C00006, C21H29N7O17P3)
Oxygen (C00007, O2)
Formaldehyde (C00067, CH2O)
H+ (C00080, H)
Theophylline (C07130, C7H8N4O2)
3-Methylxanthine (C16357, C6H6N4O2)

[Substrate-product pairs]
NADPH / NADP+ (RC00001)
Theophylline / 3-Methylxanthine (RC00334)
Formaldehyde / Theophylline (RC01797)

[Pathways]
Caffeine metabolism (map00232)
Metabolic pathways (map01100)
Biosynthesis of secondary metabolites (map01110)
Microbial metabolism in diverse environments (map01120)

This reaction is theophylline:oxygen oxidoreductase (N1-demethylating).
KEGG reaction R07974

[Enzymes]
methylxanthine N1-demethylase (EC 1.14.13.178)

[Orthologs]
methylxanthine N1-demethylase (ndmA, K21722)

[Cross-references]
RHEA: 36278
